Relations of Homo sapiens EEF1DP3 in Comparative Toxicogenomics Database, through Pathway Commons

EEF1DP3 is affected by bisphenol A [PMID 31601247]; disodium selenite [PMID 18175754]; titanium dioxide [PMID 34973136].